CYP1B1: pathway-derived functional interactions
Reactome functional interaction network. Organism: Homo sapiens.

CYP1B1 is acted on by [activation] AHR.
CYP1B1 is acted on by [expression control] BCL3, CTCF, EP300, ESR1, SP1, SRF, STAT1, STAT3.
CYP1B1 is functionally linked, without direction, to [activation, inhibition] ARNT, ARNT2.
CYP1B1 is inhibited by (-) [inhibition] AHRR.